Coenzyme A biosynthesis in Staphylococcus carnosus (strain TM300)

Class: Cofactor biosynthesis

Sub-pathway: CoA from (R)-pantothenate
Step 4 of 5: Phosphopantetheine adenylyltransferase, gene coaD (Sca_0750), UniProt B9DPV4, EC 2.7.7.3
  (R)-4'-phosphopantetheine + ATP + H(+) = 3'-dephospho-CoA + diphosphate [RHEA:19801]
  Cofactors: Mg(2+)
  Location: Cytoplasm
  Evidence for the pathway: by sequence model
